benzenesulfonate degradation (MetaCyc pathway)

1 reaction in ModelSEED biochemistry, ordered through shared intermediates.

1. NADH + O2 + H+ + BS => NAD + Catechol + Sulfite
  BSDOSALCAL-RXN.c, rxn19243; EC 1.14.12.-

Classes: Sulfoaromatic Compound Degradation; Aromatic Compound Degradation; Degradation/Utilization/Assimilation